# hsa-miR-548e-3p

Organism: Homo sapiens
Source: miRTarBase
Content: experimentally tested microRNA to target interactions; genes are those of the organism named

Weak evidence from HITS-CLIP, PMID 19536157 (6):
CKS2, KCNS2, MLLT1, PECR, SKA2, SUCO

Weak evidence from HITS-CLIP, PMID 21572407 (1):
- MRPS10 (mitochondrial ribosomal protein S10)

Weak evidence from HITS-CLIP, PMID 23313552 (9):
ATP2A2, AVL9, CERK, INSIG1, KCNK6, KRT80, PIK3CG, RAP2B, UBL3

Weak evidence from HITS-CLIP, PMID 23824327 (27):
AFAP1 APP ATP6V1G3 CFAP97D1 CLOCK CRLS1 GRK4 IFT38 IFT56 IGF2BP1 LIPG LNPK LRRC15 NCK1 NHSL1 NT5DC3 PCK1 PITPNB PTAR1 RSF1 SHMT1 SPATS2L SPPL2A TNPO2 ZNF280B
ZNF566 ZNF652

Weak evidence from HITS-CLIP, PMID 24906430 (1):
ZRANB1

Weak evidence from HITS-CLIP, PMID 27418678 (2):
H2BC8, MAPKAPK5

Weak evidence from PAR-CLIP, HITS-CLIP, PMID 21572407 (1):
- SPRY1 (sprouty RTK signaling antagonist 1)

Weak evidence from PAR-CLIP, PMID 20371350 (12):
IGFBP5, ABT1, DEPDC1B, ENTPD4, SOX4, RAPH1, RPS16, DDX21, SCML2, KHSRP, RPLP0, ZBTB46

Weak evidence from PAR-CLIP, PMID 21572407 (30):
CALM1, CCNT2, CDCA4, CYB5B, DNTTIP2, DYNC1LI2, ESYT1, FHIP2A, FJX1, GJD3, GPC4, HHLA1, HS3ST1, JMY, KLRC3, MED10, PARP15, PHF12, PNRC2, PURB, RAB33B, RNPS1, SLC16A9, SLX4, SPC25,
STARD3NL, TTLL11, VEZF1, XKR4, ZFP36L1

Weak evidence from PAR-CLIP, PMID 22012620 (18):
ADSS2, BMAL1, BMP2K, CD226, DDX6, DGKE, FRK, FUNDC2, LDHD, LEFTY1, NLN, PALS1, SMARCAD1, TBL1XR1, TMLHE, TNFRSF10D, WNK1, ZNF81

Weak evidence from PAR-CLIP, PMID 22100165 (23):
- ABI2 (abl interactor 2)
- ACTR2 (actin related protein 2)
- CRPPA (CDP-L-ribitol pyrophosphorylase A)
- EML6 (EMAP like 6)
- ERP44 (endoplasmic reticulum protein 44)
- FKBP1A (FKBP prolyl isomerase 1A)
- GRAMD1C (GRAM domain containing 1C)
- HMGN2 (high mobility group nucleosomal binding domain 2)
- HMGN4 (high mobility group nucleosomal binding domain 4)
- ILDR1 (immunoglobulin like domain containing receptor 1)
- INTS8 (integrator complex subunit 8)
- LRRC58 (leucine rich repeat containing 58)
- NDRG1 (N-myc downstream regulated 1)
- PTCHD1 (patched domain containing 1)
- SNX1 (sorting nexin 1)
- ST6GAL2 (ST6 beta-galactoside alpha-2,6-sialyltransferase 2)
- STK17A (serine/threonine kinase 17a)
- TRMT5 (tRNA methyltransferase 5)
- ZC3HAV1L (ZC3HAV1 like)
- ZNF451 (zinc finger protein 451)
- ZNF555 (zinc finger protein 555)
- ZNF558 (zinc finger protein 558)
- ZNF774 (zinc finger protein 774)

Weak evidence from PAR-CLIP, PMID 22291592 (6):
- ABCB7 (ATP binding cassette subfamily B member 7)
- ACVR2B (activin A receptor type 2B)
- DIRAS2 (DIRAS family GTPase 2)
- PRLR (prolactin receptor)
- TMEM245 (transmembrane protein 245)
- ZBTB20 (zinc finger and BTB domain containing 20)

Weak evidence from PAR-CLIP, PMID 23446348 (12):
- ABHD13 (abhydrolase domain containing 13)
- ARPP19 (cAMP regulated phosphoprotein 19)
- ID4 (inhibitor of DNA binding 4)
- KLHL42 (kelch like family member 42)
- LARP1 (La ribonucleoprotein 1, translational regulator)
- LMLN (leishmanolysin like peptidase)
- MRGBP (MRG domain binding protein)
- PAFAH1B1 (platelet activating factor acetylhydrolase 1b regulatory subunit 1)
- SBNO1 (strawberry notch homolog 1)
- SCIN (scinderin)
- SLC16A1 (solute carrier family 16 member 1)
- TRIM13 (tripartite motif containing 13)

Weak evidence from PAR-CLIP, PMID 23592263 (5):
- FEM1C (fem-1 homolog C)
- KANSL1 (KAT8 regulatory NSL complex subunit 1)
- POFUT1 (protein O-fucosyltransferase 1)
- SKIL (SKI like proto-oncogene)
- TERF2IP (TERF2 interacting protein)

Weak evidence from PAR-CLIP, PMID 24398324 (2):
DDX3X MID1IP1

Weak evidence from PAR-CLIP, PMID 26701625 (6):
- DDR2 (discoidin domain receptor tyrosine kinase 2)
- DNAJB14 (DnaJ heat shock protein family (Hsp40) member B14)
- GOT1 (glutamic-oxaloacetic transaminase 1)
- HMGB1 (high mobility group box 1)
- STK4 (serine/threonine kinase 4)
- TUBB2A (tubulin beta 2A class IIa)

Weak evidence from PAR-CLIP, PMID 27292025 (5):
MRPS21, TPRG1L, KCTD21, CDKN1A, NEK3
